G6PC1 (glucose-6-phosphatase, catalytic subunit)
Signalling relations curated in SPIKE. Organism: Homo sapiens.

- Upstream: FOXO1 activates (+) G6PC1 by transcription regulation [Onuma 2006, PMID 16840535] [Barthel 2001, PMID 11467835]
- Upstream: FOXM1 regulates (effect not stated) G6PC1 by transcription regulation [Ho Sui 2005, PMID 15933209]
- Upstream: FOXA2 regulates (effect not stated) G6PC1 by transcription regulation [Krivan 2001, PMID 11544200]
- Upstream: HNF4A regulates (effect not stated) G6PC1 by transcription regulation [Krivan 2001, PMID 11544200] [Rhee 2003, PMID 12651943] [Ho Sui 2005, PMID 15933209]
- Upstream: FOXO3 activates (+) G6PC1 by transcription regulation [Onuma 2006, PMID 16840535]